# NKX6-1
Organism: Homo sapiens
Identifier: P78426
Protein name: Homeobox protein Nkx-6.1

Regulation collected from pathway and interaction resources:
1. ATF1 (Cyclic AMP-dependent transcription factor ATF-1) activates NKX6-1 [SPIKE; PMID 12527906]
2. PDX1 (Pancreas/duodenum homeobox protein 1) induces transcription of NKX6-1 [ExTRI, GEREDB, KEGG, SIGNOR; PMID 11309388, 16297379, 23382704]
3. E2F1 (Transcription factor E2F1) induces transcription of NKX6-1 [HTRI, HTRIdb, DoRothEA confidence D; PMID 12629508]
4. FOXO1 (Forkhead box protein O1) induces transcription of NKX6-1 [TRRUST, DoRothEA confidence D; PMID 20033803]
5. MAFA (Transcription factor MafA) induces transcription of NKX6-1 [SIGNOR; PMID 17149590]

Intercellular roles and location: intracellular